Reaction: 4-phenylbutan-2-one (MNXM163762) + O2 (MNXM735438) + NADPH (MNXM738702) = NADP(+) (MNXM5) + 2-phenylacetate (MNXM737265) + H2O (WATER)
Not balanced or not checked.

The same reaction in each source database:
- SABIO-RK: H+ + NADPH + O2 + Benzylacetone = H2O + NADP+ + Phenylacetic acid

Names: phenylacetone monooxygenase
EC numbers: 1.14.13.92 (phenylacetone monooxygenase)
Source identifiers: SABIO-RK 8086
MetaNetX MNXR133678
